ICS1 (Isochorismate synthase 1, chloroplastic, Q9S7H8), Arabidopsis thaliana

Lipid metabolism enzyme curated in SwissLipids (SLP:000001506). Curated reactions: 2.

- chorismate => isochorismate [RHEA:18986]
- chorismate <= isochorismate [RHEA:18987]